Reaction: very-long-chain acyl-[glycerolipid],ferrocytochrome b5:oxygen oxidoreductase (omega9,omega8-cis-dehydrogenating)
KEGG reaction R12234

## Equation
1-Tetracosanoyl-2-acyl-[phosphoglycerolipid] + 2 Ferrocytochrome b5 + Oxygen + 2 H+ <=> 1-[(15Z)-Tetracos-15-enoyl]-2-acyl-[phosphoglycerolipid] + 2 Ferricytochrome b5 + 2 H2O

## Compounds
* H2O (C00001, H2O)
* Oxygen (C00007, O2)
* H+ (C00080, H)
* Ferricytochrome b5 (C00996)
* Ferrocytochrome b5 (C00999)
* 1-Tetracosanoyl-2-acyl-[phosphoglycerolipid] (C22019, C28H53O8PR2)
* 1-[(15Z)-Tetracos-15-enoyl]-2-acyl-[phosphoglycerolipid] (C22020, C28H51O8PR2)

## Substrate-product pairs
* 1-Tetracosanoyl-2-acyl-[phosphoglycerolipid] / 1-[(15Z)-Tetracos-15-enoyl]-2-acyl-[phosphoglycerolipid] (RC00917)

## Enzymes
* very-long-chain acyl-lipid omega-9 desaturase (EC 1.14.19.75)
